iECED1_1282: Tyrosine, Tryptophan, and Phenylalanine Metabolism
Organism: Escherichia coli ED1a
23 reactions and 24 genes.

1. 3-deoxy-D-arabino-heptulosonate 7-phosphate synthetase, EC 2.5.1.54
   D-Erythrose 4-phosphate + H2O + Phosphoenolpyruvate => 2-Dehydro-3-deoxy-D-arabino-heptonate 7-phosphate + Phosphate  (cytosol)
   Genes: aroF [ECED1_3040] or aroG [ECED1_0715] or aroH [ECED1_1906]

2. 3-dehydroquinate synthase, EC 4.2.3.4
   2-Dehydro-3-deoxy-D-arabino-heptonate 7-phosphate => 3-Dehydroquinate + Phosphate  (cytosol)
   Genes: aroB [ECED1_4047]

3. 3-dehydroquinate dehydratase, irreversible, EC 4.2.1.10
   3-Dehydroquinate => 3-Dehydroshikimate + H2O  (cytosol)
   Genes: aroD [ECED1_1892]

4. Shikimate dehydrogenase, EC 1.1.1.25, 1.1.1.282
   3-Dehydroshikimate + H+ + NADPH <=> NADP+ + Shikimate  (cytosol)
   Genes: ydiB [ECED1_1891] or aroE [ECED1_3945]

5. Shikimate kinase, EC 2.7.1.71
   ATP + Shikimate => ADP + H+ + Shikimate 5-phosphate  (cytosol)
   Genes: aroK [ECED1_4048] or aroL [ECED1_0411]

6. 3-phosphoshikimate 1-carboxyvinyltransferase, EC 2.5.1.19
   Phosphoenolpyruvate + Shikimate 5-phosphate <=> 5-O-(1-Carboxyvinyl)-3-phosphoshikimate + Phosphate  (cytosol)
   Genes: aroA [ECED1_0935]

7. Chorismate synthase, EC 4.2.3.5
   5-O-(1-Carboxyvinyl)-3-phosphoshikimate => Chorismate + Phosphate  (cytosol)
   Genes: aroC [ECED1_2793]

8. Anthranilate synthase, EC 4.1.3.27
   Chorismate + L-Glutamine => Anthranilate + L-Glutamate + H+ + Pyruvate  (cytosol)
   Genes: trpD [ECED1_1470] and trpE [ECED1_1471]

9. Acetyl-CoA:anthranilate acetyltransferase
   Acetyl-CoA + Anthranilate => N-Acetylanthranilate + CoA  (cytosol)
   Genes: nhoA [ECED1_1616]

10. Anthranilate phosphoribosyltransferase, EC 2.4.2.18
   Anthranilate + 5-Phospho-alpha-D-ribose 1-diphosphate => Diphosphate + N-(5-Phospho-D-ribosyl)anthranilate  (cytosol)
   Genes: trpD [ECED1_1470]

11. Phosphoribosylanthranilate isomerase (irreversible), EC 5.3.1.24
   N-(5-Phospho-D-ribosyl)anthranilate => 1-(2-Carboxyphenylamino)-1-deoxy-D-ribulose 5-phosphate  (cytosol)
   Genes: trpC [ECED1_1469]

12. Indole-3-glycerol-phosphate synthase, EC 4.1.1.48
   1-(2-Carboxyphenylamino)-1-deoxy-D-ribulose 5-phosphate + H+ => C'-(3-Indolyl)-glycerol 3-phosphate + CO2 + H2O  (cytosol)
   Genes: trpC [ECED1_1469]

13. Tryptophan synthase (indoleglycerol phosphate), EC 4.2.1.20
   C'-(3-Indolyl)-glycerol 3-phosphate + L-Serine => Glyceraldehyde 3-phosphate + H2O + L-Tryptophan  (cytosol)
   Genes: trpA [ECED1_1467] and trpB [ECED1_1468]

14. Tryptophanase (L-tryptophan), EC 4.1.99.1
   H2O + L-Tryptophan <=> Indole + Ammonium + Pyruvate  (cytosol)
   Genes: tnaA [ECED1_4399]

15. Tryptophan synthase (indole), EC 4.2.1.122, 4.2.1.20
   Indole + L-Serine => H2O + L-Tryptophan  (cytosol)
   Genes: trpA [ECED1_1467] and trpB [ECED1_1468]

16. Tryptophan synthase (indoleglycerol phosphate), EC 4.1.2.8, 4.2.1.20
   C'-(3-Indolyl)-glycerol 3-phosphate => Glyceraldehyde 3-phosphate + Indole  (cytosol)
   Genes: trpA [ECED1_1467] and trpB [ECED1_1468]

17. Phenylalanine transaminase, EC 2.6.1.57, 2.6.1.5, 2.6.1.9, 2.6.1.1
   2-Oxoglutarate + L-Phenylalanine <=> L-Glutamate + Phenylpyruvate  (cytosol)
   Genes: tyrB [ECED1_4768] or aspC [ECED1_0958] or ilvE [ECED1_4456]

18. Tyrosine transaminase, EC 2.6.1.57, 2.6.1.5, 2.6.1.9, 2.6.1.1
   2-Oxoglutarate + L-Tyrosine <=> 3-(4-Hydroxyphenyl)pyruvate + L-Glutamate  (cytosol)
   Genes: tyrB [ECED1_4768] or aspC [ECED1_0958]

19. Chorismate mutase, EC 5.4.99.5
   Chorismate => Prephenate  (cytosol)
   Genes: pheA [ECED1_3038] or tyrA [ECED1_3039]

20. Prephenate dehydrogenase, EC 1.3.1.12
   NAD+ + Prephenate => 3-(4-Hydroxyphenyl)pyruvate + CO2 + NADH  (cytosol)
   Genes: tyrA [ECED1_3039]

21. Prephenate dehydratase, EC 4.2.1.91, 4.2.1.51
   H+ + Prephenate => CO2 + H2O + Phenylpyruvate  (cytosol)
   Genes: pheA [ECED1_3038]

22. Quinate dehydrogenase, EC 1.1.1.24, 1.1.1.282
   NAD+ + Quinate <=> 3-Dehydroquinate + 2 H+ + NADH  (cytosol)
   Genes: ydiB [ECED1_1891]

23. Phospho-L-tyrosine phosphatase (periplasmic)
   H2O + Phosphotyrosine => Phosphate + L-Tyrosine  (periplasm)
   Genes: aphA [ECED1_4780]

Genes: nhoA, trpD, trpE, pheA, tyrA, aroC, aroD, aroF, aroG, aroH, trpC, aroB, tyrB, aspC, ilvE, aroA, ydiB, aroE, aroK, aroL, tnaA, trpA, trpB, aphA